ERC1: pathway-derived functional interactions
Reactome functional interaction network. Organism: Homo sapiens.

ERC1 acts on [activation] NFKB1, NFKBIA, RELA.
ERC1 is acted on by [activation] IRAK1, MAP3K3, MAP3K7, PRKCI, PRKCZ, SQSTM1, TAB1, TAB2, TRAF6.
ERC1 is functionally linked, without direction, to [same complex, same reaction, shared input] CHUK, IKBKB, IKBKG.
ERC1 is functionally linked, without direction, to [same reaction] PRKCA.